# CMP-N-acetylneuraminate + Paragloboside <=> CMP + Sialyl-3-paragloboside
KEGG reaction R06026

Equation
CMP-N-acetylneuraminate + Paragloboside <=> CMP + Sialyl-3-paragloboside

Pathways
Glycosphingolipid biosynthesis - lacto and neolacto series
Metabolic pathways

Enzymes
2.4.99.11 Deleted entry (EC 2.4.3.6)

Orthologs
N-acetyllactosaminide alpha-2,3-sialyltransferase (sialyltransferase 10) (ST3GAL6, K03792): human ST3GAL6

Comment
Same as:

Cross-references
RHEA:
